Caption: Example workflows enabled by mSigSDK. Users can import the SDK using JavaScript ES6 standards and pursue three main pathways: (1 - Left) Explore and export data from existing repositories like mSigPortal and TCGA, (2 - Middle) Extend the SDK by integrating additional APIs or developing new workflows, or (3 - Right) Analyze their own mutation data by providing MAF files. The pathway on the right illustrates the process of converting user-provided MAF files into mutational spectra, querying reference signatures through mSigPortal APIs, performing NNLS fitting to estimate signature contributions, and generating interactive visualizations. All visualizations can be exported in JSON or PNG formats for further use
Paper: mSigSDK - private computation of mutation signatures. Aaron Ge, et al. Res Sq. 2025 Sep 02;NA(NA). PMC12425081, F1
Pathway figure: Example workflows enabled by mSigSDK
